Possible Homo sapiens genes, matched automatically to the figure's text: ARID4B, DDX39B, DDX39A, SLC7A9, BCAT1, CRTC1, ADCY1, ADCY2, ADCY3, ADCY4, ADCY5, ADCY6, ADCY7, ADCY8, ADCY9, ADCY10

Caption: A proposed model for the epigenetic regulation of icBCAA homeostasis is required for a normal lifespanA possible epigenetic pathway that regulates icBCAA to maintain a normal lifespan is shown. See the discussion for details
Paper: Epigenetic regulation of intracellular branched-chain amino acid homeostasis maintains a normal lifespan. Sejung Park, et al. iScience. 2025 Jul 18;28(7). PMC12246581, F8
Pathway figure: Proposed model for the epigenetic regulation of icBCAA homeostasis is required for a normal lifespanA possible epigenetic pathway that regulates icBCAA to maintain a normal lifespan is shown
